EC 1.1.3.12: pyridoxine 4-oxidase (BRENDA)
Reaction: pyridoxine + O2 = pyridoxal + H2O2
Class: Oxidoreductases > Acting on the CH-OH group of donors > With oxygen as acceptor
Synonyms: oxidase, pyridoxol 4-, PN 4-oxidase, PNO, PNOX, pyridoxin 4-oxidase, pyridoxine-4-oxidase, pyridoxol 4-oxidase
KEGG pathways: Microbial metabolism in diverse environments; Vitamin B6 metabolism
MetaCyc pathways: vitamin B6 degradation I

Protein:
- Mesorhizobium loti, Microbacterium luteolum, Pseudomonas sp. MA-1 [Yuan 2004, Nishimura 2008, Wongnate 2013]
- MA-1; Pseudomonas sp. [Sundaram 1969]
- expression in Escherichia coli; Microbacterium luteolum [Yoshikane 2004]
- isolate T2; Brucella anthropi [Yanee 2005]
- isolate T6; Enterobacter cloacae [Yanee 2005]
- pno (Q5NT46); Mesorhizobium loti [Yamamura 2019]
- pno (Q5NT46) (gene mll6785); Mesorhizobium loti [Mugo 2013]
- pno (Q9AJD6); Microbacterium luteolum [Kaneda 2002, Tamura 2008]

Natural substrates and products:
- pyridoxine + O2 -> pyridoxal + H2O2; Microbacterium luteolum, Mesorhizobium loti, Pseudomonas sp. MA-1 [Tamura 2008, Mugo 2013, Wongnate 2013]
- pyridoxine + O2 -> pyridoxal + H2O2 (the enzyme is involved in degradation of vitamin B6 via pathway I); Enterobacter cloacae, Brucella anthropi [Yanee 2005]
- pyridoxine + O2 => pyridoxal + H2O2; Mesorhizobium loti [Nishimura 2008]

Substrates and products:
- 2,6-dihydroxypridine, 3-pyridinemethanol, and 4-pyridinemethanol give about 0.15% of the activity as compared with pyridoxine. The enzyme cannot use pyridoxal 5'-phosphate as a substrate; Microbacterium luteolum, Pseudomonas sp. MA-1 [Wongnate 2013]
- 2,6-dihydroxypridine, 3-pyridinemethanol, and 4-pyridinemethanol give only about 0.15% of the activity as compared with pyridoxine. The enzyme cannot use pyridoxal 5'-phosphate as a substrate; Mesorhizobium loti [Wongnate 2013]
- no substrate: pyridoxamine, p4-deoxypyrimidine, pydridoxal, pyridoxal 5-phosphate, benzyl alcohol, NAD+, NADP+; Microbacterium luteolum [Kaneda 2002]
- no substrates are: pyridoxamine, pyridoxal 5-phosphate, pyridoxamine 5-phosphate, benzyl alcohol, 2-hydroxybenzyl alcohol; Mesorhizobium loti [Yuan 2004]
- 2,6-dihydroxypyridine + O2 -> ? + H2O2 (0.04% of the rate with pyridoxine); Mesorhizobium loti [Yuan 2004]
- 2-demethyl-2-ethylpyridoxine + O2 -> 2-demethyl-2-ethylpyridoxal + H2O2; Pseudomonas sp. [Sundaram 1969]
- 4-pyridinemethanol + O2 -> isonicotinaldehyde + H2O2 (0.12% of the rate with pyridoxine); Mesorhizobium loti [Yuan 2004]
- 5-deoxypyridoxine + O2 -> 5-deoxypyridoxal + H2O2; Pseudomonas sp. [Sundaram 1969]
- pyridoxine + 2,6-dichloroindophenol -> pyridoxal + ?; Microbacterium luteolum [Kaneda 2002]
- pyridoxine + 2,6-dichloroindophenol -> pyridoxol + reduced 2,6-dichlorophenolindophenol (high degree of specificity for pyridoxine); Pseudomonas sp. [Sundaram 1969]
- pyridoxine + O2 -> pyridoxal + H2O2; Microbacterium luteolum, Mesorhizobium loti, Enterobacter cloacae, Brucella anthropi [Kaneda 2002, Yuan 2004, Yanee 2005]
- pyridoxine + O2 -> pyridoxal + H2O2 (other acceptor: 2,6-dichloroindophenol, high degree of specificity for pyridoxine); Pseudomonas sp., Pseudomonas sp. IA [Sundaram 1969]
- pyridoxine + O2 => pyridoxal + H2O2 (development of an fluorescence assay method for determination by HPLC of vitamin B6 compounds, e.g. pyridoxine and pyridoxal, coupling reaction of recombinant pyridoxine 4-oxidase and recombinant pyridoxal 4-dehydrogenase, overview); Mesorhizobium loti [Nishimura 2008]
- pyridoxine + vitamin K3 -> pyridoxal + ?; Microbacterium luteolum [Kaneda 2002]

Cofactors:
- no cofactor: FMN; Microbacterium luteolum [Kaneda 2002]
- FAD; Pseudomonas sp., Microbacterium luteolum, Mesorhizobium loti, Pseudomonas sp. MA-1 [Sundaram 1969, Kaneda 2002, Yuan 2004, Wongnate 2013]
- FAD (dependent on); Mesorhizobium loti [Mugo 2013]
- FAD (required); Enterobacter cloacae, Brucella anthropi [Yanee 2005]

Inhibitors (-):
- 1,10-phenanthroline; Pseudomonas sp. [Sundaram 1969]
- 3-chloromercuribenzoate (o-chloromercuribenzoate, m-chloromercuribenzoate, and p-chloromercuribenzoate inhibit in absence but not in presence of cyanide); Pseudomonas sp. [Sundaram 1969]
- alpha,alpha'-dipyridyl; Pseudomonas sp. [Sundaram 1969]
- o-chloromercuribenzoate (o-chloromercuribenzoate, m-chloromercuribenzoate, and p-chloromercuribenzoate inhibit in absence but not in presence of cyanide); Pseudomonas sp. [Sundaram 1969]
- p-chloromercuribenzoate (o-chloromercuribenzoate, m-chloromercuribenzoate, and p-chloromercuribenzoate inhibit in absence but not in presence of cyanide); Pseudomonas sp. [Sundaram 1969]

KM:
- 0.0083 mM for 2,6-dichloroindophenol; Pseudomonas sp. [Sundaram 1969]
- 0.0097 mM for 2,6-dichloroindophenol (pH 7.0, 30°C); Microbacterium luteolum [Kaneda 2002]
- 0.0153 mM for pyridoxine (pH 8.0, 30°C, recombinant His6-tagged wild-type enzyme); Mesorhizobium loti [Mugo 2013]
- 0.05 mM for vitamin K3 (pH 7.0, 30°C); Microbacterium luteolum [Kaneda 2002]
- 0.054 mM for pyridoxine (pH 7.0, 30°C); Microbacterium luteolum [Kaneda 2002]
- 0.0687 mM for pyridoxine (pH 8.0, 30°C, recombinant His6-tagged mutant H460A); Mesorhizobium loti [Mugo 2013]
- 0.078 mM for O2 (pH 8.0, 30°C); Mesorhizobium loti [Yuan 2004]
- 0.0876 mM for pyridoxine (pH 8.0, 30°C, recombinant His6-tagged mutant H462A); Mesorhizobium loti [Mugo 2013]
- 0.206 mM for O2 (pH 7.0, 30°C); Microbacterium luteolum [Kaneda 2002]
- 0.213 mM for pyridoxine (pH 8.0, 30°C); Mesorhizobium loti [Yuan 2004]
- 0.43 mM for pyridoxine; Pseudomonas sp. [Sundaram 1969]

kcat:
- 0.4 s-1 for pyridoxine (pH 8.0, 30°C, recombinant His6-tagged mutant H460A); Mesorhizobium loti [Mugo 2013]
- 1.3 s-1 for pyridoxine (pH 8.0, 30°C, recombinant His6-tagged mutant H462A); Mesorhizobium loti [Mugo 2013]
- 19.9 s-1 for pyridoxine (pH 8.0, 30°C, recombinant His6-tagged wild-type enzyme); Mesorhizobium loti [Mugo 2013]

kcat/KM:
- 1300 mM-1 s-1 for pyridoxine (pH 8.0, 30°C, recombinant His6-tagged wild-type enzyme); Mesorhizobium loti [Mugo 2013]
- 15 mM-1 s-1 for pyridoxine (pH 8.0, 30°C, recombinant His6-tagged mutant H462A); Mesorhizobium loti [Mugo 2013]
- 6 mM-1 s-1 for pyridoxine (pH 8.0, 30°C, recombinant His6-tagged mutant H460A); Mesorhizobium loti [Mugo 2013]

Specific activity:
- 0.0000041 µmol/min/mg (isolate T2); Brucella anthropi [Yanee 2005]
- 0.0000094 µmol/min/mg (isolate T6); Enterobacter cloacae [Yanee 2005]
- 0.4 µmol/min/mg (recombinant enzyme in Escherichia coli cells); Microbacterium luteolum [Tamura 2008]
- 19.4 µmol/min/mg (pH 8.0, 30°C); Mesorhizobium loti [Yuan 2004]
- 21.1 µmol/min/mg (pH 7.0, 30°C); Microbacterium luteolum [Kaneda 2002]

Function:
- in the active site, His460, His462, and Pro504 are located on the re-face of the isoalloxazine ring of FAD, pyridoxamine binds to the active site through several hydrogen bonds, mode, overview. His462 may act as a general base for the abstraction of a proton from the 4'-hydroxyl of pyridoxine. His460 may play a role in the binding and positioning of pyridoxine; Mesorhizobium loti [Mugo 2013]
- evolution (the enzyme belongs to the glucose methanol choline (GMC) oxidoreductase family of enzymes. Active site Pro504 in PNOX corresponds to Asn or His of the conserved His-Asn or His-His pair in other GMC oxidoreductase active sites); Mesorhizobium loti [Mugo 2013]
- metabolism (first enzyme in pathway I for the degradation of pyridoxine); Mesorhizobium loti [Mugo 2013]
- metabolism (first enzyme in the vitamin B6 degradation pathway); Mesorhizobium loti, Microbacterium luteolum, Pseudomonas sp. MA-1 [Wongnate 2013]

Variants:
- H460A (site-directed mutagenesis, the mutant shows highly reduced activity compared to the wild-type enzyme); Mesorhizobium loti [Mugo 2013]
- H460A/H462A (inactive); Pseudomonas sp. MA-1 [Wongnate 2013]
- H460A/H462A (site-directed mutagenesis, inactive mutant); Mesorhizobium loti [Mugo 2013]
- H462A (site-directed mutagenesis, the mutant shows highly reduced activity compared to the wild-type enzyme); Mesorhizobium loti [Mugo 2013]

Subunits:
- monomer; Mesorhizobium loti [Mugo 2013]
- monomer (1 * 53000, SDS-PAGE); Microbacterium luteolum [Kaneda 2002]
- monomer (1 * 53000, SDS-PAGE, 1 * 55000, deduced from gene sequence); Mesorhizobium loti [Yuan 2004]
- monomer (1 * 54000, SDS-PAGE); Microbacterium luteolum [Wongnate 2013]
- monomer (1 * 55000, SDS-PAGE); Mesorhizobium loti [Wongnate 2013]

Molecular weight:
- 50000 Da (gel filtration); Microbacterium luteolum [Kaneda 2002]
- 53000 Da (1 * 53000, SDS-PAGE); Microbacterium luteolum [Kaneda 2002]
- 53000 Da (1 * 53000, SDS-PAGE, 1 * 55000, deduced from gene sequence); Mesorhizobium loti [Yuan 2004]
- 54000 Da (1 * 54000, SDS-PAGE); Microbacterium luteolum [Wongnate 2013]
- 54500 Da (gel filtration); Mesorhizobium loti [Yuan 2004]
- 55000 Da (1 * 53000, SDS-PAGE, 1 * 55000, deduced from gene sequence); Mesorhizobium loti [Yuan 2004]
- 55000 Da (1 * 55000, SDS-PAGE); Mesorhizobium loti [Wongnate 2013]

pH optimum:
- 7 (assay at); Enterobacter cloacae, Brucella anthropi [Yanee 2005]
- 7.5 (assay at); Microbacterium luteolum [Tamura 2008]
- 7.5-8; Pseudomonas sp., Microbacterium luteolum [Sundaram 1969, Kaneda 2002]
- 8 (assay at); Mesorhizobium loti [Nishimura 2008, Mugo 2013]
- 8-8.5; Mesorhizobium loti [Yuan 2004]

pH range:
- 10.5 (5% of maximum activity); Microbacterium luteolum [Kaneda 2002]
- 6 (48% of maximum activity); Microbacterium luteolum [Kaneda 2002]
- 7-9 (pH 7: 80% of maximal activity, pH 9: 50% of maximal acitvity); Pseudomonas sp. [Sundaram 1969]

Temperature optimum:
- 26 °C (assay at); Pseudomonas sp. [Sundaram 1969]
- 30 °C (assay at); Enterobacter cloacae, Brucella anthropi, Mesorhizobium loti, Microbacterium luteolum [Yanee 2005, Nishimura 2008, Tamura 2008, Mugo 2013]
- 40 °C; Microbacterium luteolum, Mesorhizobium loti [Kaneda 2002, Yuan 2004]

Temperature range:
- 50 °C (30% of maximum activity); Microbacterium luteolum [Kaneda 2002]

Storage:
- 4°C, 10% glycerol, 1% 2-mercaptoethanol, 0.02 mM FAD, 0.01% Tween 20, stable; Microbacterium luteolum [Kaneda 2002]

Crystal structure:
- purified recombinant C-terminally His6-tagged PNOX and PNOX-pyridoxamine complex, sitting drop vapour diffusion mthod and micro-seeding method, mixing of 0.002 ml of 10 mg/ml PNOX with 0.002 ml of a precipitant solution comtaining 0.1 M HEPES-NaOH, pH 7.5, 10% v/v 2-propanol, and 20% w/v PEG 4000, equilibration against 01 ml of precipitant solution, 4°C, primary crystals are crushed and suspended in 0.5 ml of a solution consisting of equal volumes of a crystallization buffer containing 50 mM Tris-HCl, pH 8.0, 10% w/v glycerol, 0.005 mM FAD, 0.1% v/v 2-mercaptoethanol, and 0.01% v/v Tween 20, and precipitant solution as seeding solution, or seeding crystals are prepared by vapor diffusion in a mixture consisting of 0.002 ml of 13 mg/ml PNOX, and 0.002 ml of the precipitant solution comprising 0.1 M HEPES-NaOH, pH 7.5, 25% v/v 2-propanol, 20% w/v PEG 4000, and 10 mM pyridoxamine, 3 weeks, X-ray diffraction structuure determination and analysis at 2.2 A and 2.1 A resolutions, respectively, molecular replacement; Mesorhizobium loti [Mugo 2013]

Cloning:
- gene mll6785, expression of C-terminally His6-tagged wild-type and mutant enzymes in Escherichia coli strain JM109; Mesorhizobium loti [Mugo 2013]
- overexpression in Escherichia coli strains JM109 and BL21(DE3), co-expression with catalase, chaperonin, and pyridoxal 4-dehydrogenase for construction of a biotransformation system catalyzing the formation of 4-pyridoxolactone from pyridoxine in whole cells, overview; Microbacterium luteolum [Tamura 2008]

Purification:
- recombinant C-terminally His6-tagged wild-type and mutant enzymes from Escherichia coli strain JM109; Mesorhizobium loti [Mugo 2013]

Application:
- synthesis (bioconversion of pyridoxine to pyridoxal. Approximately 450 mM pyridoxal is produced from 500 mM pyridoxine using recombinant Rhodococcus erythropolis expressing the pyridoxine 4-oxidase gene. Pyridoxal is converted to pyridoxamine by expression of the pyridoxamine-pyruvate aminotransferase gene derived from Rhizobium loti, and pyridoxine to pyridoxamine through pyridoxal using coexpression of the genes for pyridoxine 4-oxidase and pyridoxamine-pyruvate aminotransferase); Mesorhizobium loti [Yamamura 2019]
- synthesis (coexpression of enzyme with GroEL/Es genes in Escherichia coli under cold stress at 23°C results in 88fold higher specific activity than that of Microbacterium luteolum); Microbacterium luteolum [Yoshikane 2004]
- synthesis (development of a simple and efficient synthesis for 4-pyridoxolactone starting with pyridoxine and using a whole-cell biotransformation by two transformed Escherichia coli cell type expressing the pyridoxine oxidase and the catalase, and chaperonin, while the second set expressed pyridoxal 4-dehydrogenase, overview. Pyridoxine is first oxidized to pyridoxal, which is then dehydrogenated to 4-pyridoxolactone by pyridoxine 4-oxidase and pyridoxal 4-dehydrogenase, respectively); Microbacterium luteolum [Tamura 2008]

Names used:
- PN 4-oxidase; Enterobacter cloacae, Brucella anthropi [Yanee 2005]
- PNO; Mesorhizobium loti, Microbacterium luteolum, Pseudomonas sp. MA-1 [Wongnate 2013]
- PNOX; Microbacterium luteolum, Mesorhizobium loti [Tamura 2008, Mugo 2013]
- pyridoxine-4-oxidase; Mesorhizobium loti [Nishimura 2008]

References:
[Sundaram 1969] Sundaram, T.K.; Snell, E.E. The bacterial oxidation of vitamin B6. V. The enzymatic formation of pyridoxal and isopyridoxal from pyridoxine (1969), J. Biol. Chem., 244, 2577-2584.
[Kaneda 2002] Kaneda, Y.; Ohnishi, K.; Yagi, T. Purification, molecular cloning, and characterization of pyridoxine 4-oxidase from Microbacterium luteolum (2002), Biosci. Biotechnol. Biochem., 66, 1022-1031.
[Yuan 2004] Yuan, B.; Yoshikane, Y.; Yokochi, N.; Ohnishi, K.; Yagi, T. The nitrogen-fixing symbiotic bacterium Mesorhizobium loti has and expresses the gene encoding pyridoxine 4-oxidase involved in the degradation of vitamin B6 (2004), FEMS Microbiol. Lett., 234, 225-230.
[Yoshikane 2004] Yoshikane, Y.; Yokochi, N.; Ohnishi, K.; Yagi, T. Coenzyme precursor-assisted cooperative overexpression of an active pyridoxine 4-oxidase from Microbacterium luteolum (2004), Protein Expr. Purif., 34, 243-248.
[Yanee 2005] Yanee, T.; Suwanna, N.; Sineenat, S. Vitamin B6 degradation by pyridoxamine-pyruvate transaminase and pyridoxine 4-oxidase from Ochrobactrum anthropi- and Enterobacter cloacae-like bacteria (2005), Science Asia, 31, 307-311.
[Nishimura 2008] Nishimura, S.; Nagano, S.; A Crai, C.; Yokochi, N.; Yoshikane, Y.; Ge, F.; Yagi, T. Determination of individual vitamin B(6) compounds based on enzymatic conversion to 4-pyridoxolactone (2008), J. Nutr. Sci. Vitaminol., 54, 18-24.
[Tamura 2008] Tamura, A.; Yoshikane, Y.; Yokochi, N.; Yagi, T. Synthesis of 4-pyridoxolactone from pyridoxine using a combination of transformed Escherichia coli cells (2008), J. Biosci. Bioeng., 106, 460-465.
[Mugo 2013] Mugo, A.; Kobayashi, J.; Yamasaki, T.; Mikami, B.; Ohnishi, K.; Yoshikane, Y.; Yagi, T. Crystal structure of pyridoxine 4-oxidase from Mesorhizobium loti (2013), Biochim. Biophys. Acta, 1834, 953-963.
[Wongnate 2013] Wongnate, T.; Chaiyen, P. The substrate oxidation mechanism of pyranose 2-oxidase and other related enzymes in the glucose-methanol-choline superfamily (2013), FEBS J., 280, 3009-3027.
[Yamamura 2019] Yamamura, E.T. Bioconversion of pyridoxine to pyridoxamine through pyridoxal using a Rhodococcus expression system (2019), J. Biosci. Bioeng., 127, 79-84 .